EC 1.2.1.100: 5-formyl-3-hydroxy-2-methylpyridine 4-carboxylic acid 5-dehydrogenase (BRENDA)
Reaction: 5-formyl-3-hydroxy-2-methylpyridine-4-carboxylate + NAD+ + H2O = 3-hydroxy-2-methylpyridine-4,5-dicarboxylate + NADH + H+
Class: Oxidoreductases > Acting on the aldehyde or oxo group of donors > With NAD+ or NADP+ as acceptor
Synonyms: mlr6739, mlr6793
KEGG pathways: Microbial metabolism in diverse environments; Vitamin B6 metabolism
MetaCyc pathways: vitamin B6 degradation I

Protein in Mesorhizobium loti: Q988H5 (enzyme additionally catalyzes the reaction of 4-pyridoxic acid dehydrogenase) [Yokochi 2009]
Substrates and products in Mesorhizobium loti: 5-formyl-3-hydroxy-2-methylpyridine-4-carboxylate + NAD+ + H2O -> 3-hydroxy-2-methylpyridine-4,5-dicarboxylate + NADH + H+ [Yokochi 2009]; enzyme catalyzes practically irreversible oxidation of 5-formyl-3-hydroxy-2-methylpyridine-4-carboxylate by NAD+ to 3-hydroxy-2-methyl-pyridine 4, 5-dicarboxylic acid, and practically irreversible reduction of 5-formyl-3-hydroxy-2-methylpyridine-4-carboxylate by NADH to 4-pyridoxic acid, i.e. reaction of EC 4-pyridoxic acid dehydrogenase. When the enzyme reaction is started with the combination of 5-formyl-3-hydroxy-2-methylpyridine-4-carboxylate and NAD+ or that of 5-formyl-3-hydroxy-2-methylpyridine-4-carboxylate and NADH, 3-hydroxy-2-methylpyridine-4,5-dicarboxylate and 4-pyridoxic acid are produced in an almost equimolar ratio throughout the reaction [Yokochi 2009]
KM in Mesorhizobium loti: 0.0058 mM for NAD+ (mutant E149Q, pH 8.0, 30°C) [Yokochi 2009]; 0.0343 mM for NAD+ (wild-type, pH 8.0, 30°C) [Yokochi 2009]; 0.0428 mM for 5-formyl-3-hydroxy-2-methylpyridine-4-carboxylate (wild-type, pH 8.0, 30°C) [Yokochi 2009]; 0.241 mM for 5-formyl-3-hydroxy-2-methylpyridine-4-carboxylate (mutant E149Q, pH 8.0, 30°C) [Yokochi 2009]
kcat in Mesorhizobium loti: 25 s-1 for 5-formyl-3-hydroxy-2-methylpyridine-4-carboxylate (mutant E149Q, pH 8.0, 30°C) [Yokochi 2009]; 204 s-1 for 5-formyl-3-hydroxy-2-methylpyridine-4-carboxylate (wild-type, pH 8.0, 30°C) [Yokochi 2009]
Function in Mesorhizobium loti: physiological function (contrary to wild-type, mlr6793-disruptant cells cannot grow on pyridoxine, 4-pyridoxic acid or 5-formyl-3-hydroxy-2-methylpyridine-4-carboxylate as sole carbon and nitrogen source) [Yokochi 2009]
Variants in Mesorhizobium loti: E149Q (mutant shows a showed a different pH optimum depending on the cosubstrate. With NAD+, the mutant shows very low activity with an optimum pH at 8.5 in the universal buffer. In contrast, the optimum pH is 5.5 with NADH) [Yokochi 2009]; H137L (almost complete loss of activity) [Yokochi 2009]
Subunits in Mesorhizobium loti: dimer (2 * 38900, SDS-PAGE, 2 * 33060, calculated from sequence, 2 * 33121, TOF-MS) [Yokochi 2009]
Molecular weight in Mesorhizobium loti: 59100 Da (gel filtration) [Yokochi 2009]
pH optimum in Mesorhizobium loti: 8 [Yokochi 2009]
Temperature optimum in Mesorhizobium loti: 55 °C [Yokochi 2009]
Names used in Mesorhizobium loti: mlr6739 [Yokochi 2009]

Protein in Pseudomonas sp. MA-1: studied in [Lee 1986]
Substrates and products in Pseudomonas sp. MA-1: 5-formyl-3-hydroxy-2-methylpyridine-4-carboxylate + NAD+ + H2O -> 3-hydroxy-2-methylpyridine-4,5-dicarboxylate + NADH + H+ [Lee 1986]; enzyme catalyzes with equal facility both the oxidation of formyl-3-hydroxy-2-methylpyridine-4-carboxylic-acid by NAD+ to 3-hydroxy-2-methylpyridine-4,5-dicarboxylic acid and the reduction of formyl-3-hydroxy-2-methylpyridine-4-carboxylic-acid by NADH to 4-pyridoxic acid, i.e. reaction of 4-pyridoxic acid dehydrogenase. No oxidation of 4-pyridoxic acid is observed [Lee 1986]
KM in Pseudomonas sp. MA-1: 0.025 mM for NAD+ (pH 8.0, temperature not specified in the publication) [Lee 1986]; 0.1 mM for 5-formyl-3-hydroxy-2-methylpyridine-4-carboxylate (pH 8.0, temperature not specified in the publication) [Lee 1986]
kcat in Pseudomonas sp. MA-1: 400-670 s-1 for 5-formyl-3-hydroxy-2-methylpyridine-4-carboxylate (pH 8.0, temperature not specified in the publication) [Lee 1986]
Expression in Pseudomonas sp. MA-1: up-regulated (expression is induced in response to growth on pyridoxine) [Lee 1986]
Subunits in Pseudomonas sp. MA-1: dimer [Lee 1986]
Molecular weight in Pseudomonas sp. MA-1: 65000 Da [Lee 1986]
pH optimum in Pseudomonas sp. MA-1: 7.8-8.5 [Lee 1986]

Protein in Mesorhizobium japonicum: fhmpcd1 (Q988C8) (enzyme additionally catalyzes the reaction of 4-pyridoxic acid dehydrogenase) [Mugo 2015]
Natural substrates and products in Mesorhizobium japonicum: 5-formyl-3-hydroxy-2-methylpyridine-4-carboxylate + NAD+ + H2O -> 3-hydroxy-2-methylpyridine-4,5-dicarboxylate + NADH + H+ [Mugo 2015]; enzyme catalyzes oxidation of the hemiacetal form of 5-formyl-3-hydroxy-2-methylpyridine-4-carboxylate to 3-hydroxy-2-methylpyridine-4,5-dicarboxylate with NAD+ and reduction of an aldehyde form of 5-formyl-3-hydroxy-2-methylpyridine-4-carboxylate to 4-pyridoxic acid with NADH, i.e. reaction of 4-pyridoxic acid dehydrogenase. The Ser-His-Glu catalytic triad facilitates the two-way reactions. Ser116 assists protonation of His137 to drive the reduction reaction. His137 acts as a catalytic base to abstract a proton during oxidation. Glu149 likely neutralizes the positive charge on His137 after the deprotonation of the substrate [Mugo 2015]
pH optimum in Mesorhizobium japonicum: 8 [Mugo 2015]
Crystal structure in Mesorhizobium japonicum: structure determined by molecular replacement, to 1. 55 A resolution. Residues Ser116, His137 and Glu149 are connected by a hydrogen bonding network forming a catalytic triad [Mugo 2015]
Cloning in Mesorhizobium japonicum: expression in Escherichia coli [Mugo 2015]
Names used in Mesorhizobium japonicum: mlr6793 [Mugo 2015]

Protein in Mesorhizobium loti MAFF303099: Q988H5 (enzyme additionally catalyzes the reaction of 4-pyridoxic acid dehydrogenase) [Yokochi 2009]
Substrates and products in Mesorhizobium loti MAFF303099: 5-formyl-3-hydroxy-2-methylpyridine-4-carboxylate + NAD+ + H2O -> 3-hydroxy-2-methylpyridine-4,5-dicarboxylate + NADH + H+ [Yokochi 2009]; enzyme catalyzes practically irreversible oxidation of 5-formyl-3-hydroxy-2-methylpyridine-4-carboxylate by NAD+ to 3-hydroxy-2-methyl-pyridine 4, 5-dicarboxylic acid, and practically irreversible reduction of 5-formyl-3-hydroxy-2-methylpyridine-4-carboxylate by NADH to 4-pyridoxic acid, i.e. reaction of EC 4-pyridoxic acid dehydrogenase. When the enzyme reaction is started with the combination of 5-formyl-3-hydroxy-2-methylpyridine-4-carboxylate and NAD+ or that of 5-formyl-3-hydroxy-2-methylpyridine-4-carboxylate and NADH, 3-hydroxy-2-methylpyridine-4,5-dicarboxylate and 4-pyridoxic acid are produced in an almost equimolar ratio throughout the reaction [Yokochi 2009]

References:
[Mugo 2015] Mugo, A.N.; Kobayashi, J.; Mikami, B.; Yoshikane, Y.; Yagi, T.; Ohnishi, K. Crystal structure of 5-formyl-3-hydroxy-2-methylpyridine 4-carboxylic acid 5-dehydrogenase, an NAD+-dependent dismutase from Mesorhizobium loti (2015), Biochem. Biophys. Res. Commun., 456, 35-40 .
[Yokochi 2009] Yokochi, N.; Yoshikane, Y.; Matsumoto, S.; Fujisawa, M.; Ohnishi, K.; Yagi, T. Gene identification and characterization of 5-formyl-3-hydroxy-2-methylpyridine 4-carboxylic acid 5-dehydrogenase, an NAD+-dependent dismutase (2009), J. Biochem., 145, 493-503 .
[Lee 1986] Lee, Y.; Nelson, M.; Snell, E. Enzymes of vitamin B6 degradation. Purification and properties of isopyridoxal dehydrogenase and 5-formyl-3-hydroxy-2-methylpyridine-4-carboxylic-acid dehydrogenase (1986), J. Biol. Chem., 261, 15106-15111 .